Enzyme: RHEBL1 (RHEB like 1)
Species: Homo sapiens
Database: iPTMnet

Substrates (phosphorylation sites) (2):
- EIF4EBP1 (eukaryotic translation initiation factor 4E binding protein 1): S65 (HPRD); PMID 11777913, 17287340, 18669648, 18767875, 19651622, 19664995, 20068231
- AKT1 (AKT serine/threonine kinase 1): S473 (HPRD); PMID 16098514
